L-tryptophan biosynthesis in Bacillus subtilis subsp. natto

Class: Amino-acid biosynthesis

Sub-pathway: L-tryptophan from chorismate
Step 5 of 5: Tryptophan synthase alpha chain, gene trpA, UniProt Q8KZ93, EC 4.2.1.20
  (1S,2R)-1-C-(indol-3-yl)glycerol 3-phosphate + L-serine = D-glyceraldehyde 3-phosphate + L-tryptophan + H2O [RHEA:10532]
  Function: The alpha subunit is responsible for the aldol cleavage of indoleglycerol phosphate to indole and glyceraldehyde 3-phosphate.
  Evidence for the pathway: by sequence model
